plumbagin biosynthesis

Organisms with evidence: Plumbago europaea, Plumbago indica
Source: MetaCyc

Steps:
1. acetyl-CoA + 5 malonyl-CoA + 3 NADPH + 8 H+ + oxygen => 1,8-dihydroxy-3-methylnaphthalene + 6 CO2 + 6 coenzyme A + 3 NADP+ + 4 H2O (EC 2.3.1.-; RXN-10796)
   enzyme: naphthylisoquinoline alkaloid precursor synthase [Plumbago indica], encoded by PKS (A1IHK4)
2. 1,8-dihydroxy-3-methylnaphthalene => plumbagin (RXN-10797)
   no enzyme is linked to this step in the database

Genes (1): PKS

Identifier: PWY-6314
Pathway class: Polyketide Biosynthesis
Expected taxonomic range: cellular organisms
Expected taxonomic range: cellular organisms
References: PMID 18507021, 17229146, 18187487

Summary:
plumbagine is the napthoquinone, 5-Hydroxy-2-methyl-1,4-naphthoquinone. It was isolated from Plumbago indica and subsequently identified in a number of microbes and other plants. This secondary metabolite has several pharmacological uses such as antimicrobial, antimalarial and anticancer agents. Its action on non-small lung cells has been demonstrated [PMID 18507021]. Plumbagin's role as an antiproliferative agent shows that it disrupts the microtubule network by tubulin binding [PMID 18507021]. It is a promising chemotherapeutic candidate for breast cancer [PMID 18187487]. It is a yellow colored pigment. plumbagine accumulates in the roots of Plumbago indica. plumbagine is made of 6 acetate units as seen in Drosophyllum lusitanicum and Plumbago europaea [PMID 17229146]. The basic skeleton of the napthpthaquinone plumbagine is produced by a polyketide synthase.
